MNXR184333: reaction in the MetaNetX namespace

Reaction: 3-Prime-Phosphate-Terminated-DNAs (MNXM1091448) + RNA-Ligase-L-histidine-guanylate (MNXM1101158) + H(+) (MNXM1) = DNA-with-3-prime-pp-5-prime-G-cap (MNXM1101024) + Protein-Histidines (MNXM680853)
Mass and charge balanced.
Compounds:
- 3-Prime-Phosphate-Terminated-DNAs (MNXM1091448; seedM:cpd36898), C5H7O9P2*2, charge -3, SMILES [*]OP(=O)([O-])OC[C@H]1O[C@@H]([*])C[C@@H]1OP(=O)([O-])[O-]
- RNA-Ligase-L-histidine-guanylate (MNXM1101158; seedM:cpd37152), C16H19N8O8P*2, charge 0, SMILES [*][NH2+][C@@H](CC1=CN(P(=O)([O-])OC[C@H]2O[C@@H](N3C=NC4=C3N=C(N)NC4=O)[C@H](O)[C@@H]2O)C=N1)C([*])=O
- H(+) (MNXM1; mnx:PROTON), H, charge 1, SMILES [H+]
- DNA-with-3-prime-pp-5-prime-G-cap (MNXM1101024; seedM:cpd36462), C15H19N5O16P3*2, charge -3, SMILES [*]OP(=O)([O-])OC[C@H]1O[C@@H]([*])C[C@@H]1OP(=O)([O-])OP(=O)([O-])OC[C@H]1O[C@@H](N2C=NC3=C2N=C(N)NC3=O)[C@H](O)[C@@H]1O
- Protein-Histidines (MNXM680853; seedM:cpd27934), C6H8N3O*2, charge 1, SMILES [*][NH2+][C@@H](CC1=CNC=N1)C([*])=O

The same reaction in each source database:
- ModelSEED rxn41955: H+ + 3-Prime-Phosphate-Terminated-DNAs + RNA-Ligase-L-histidine-guanylate = Protein-Histidines + DNA-with-3-prime-pp-5-prime-G-cap
